Pathway figure: Schematic illustrating the effect of p53 alteration on apoptotic pathway in basal-like breast cancer cells
Paper: Overexpression of miR-146a in basal-like breast cancer cells confers enhanced tumorigenic potential in association with altered p53 status. Rupninder Sandhu, et al. Carcinogenesis. 2014 Nov;35(11):2567-2575. PMC4288116, F4
Text mining of the figure suggests these Homo sapiens genes: NFKBIA, TNF, FADD, TRADD, IRAK1

Caption: Schematic illustrating the effect of p53 alteration on apoptotic pathway in basal-like breast cancer cells. The flow chart represents the proposed sequence of events. The dotted line indicates the hypothesized connection between NFKBIA and the external apoptotic pathway.
